Organism: Mus musculus
Source: PhosphoSitePlus regulatory sites

Modified sites with a known effect (1):
- Y458 phosphorylation: SREYDQLyEEYTRTS | domain PI3K_P85_iSH2 | process: carcinogenesis, induced; autophagy, induced; cell motility, induced; transcription, induced | PMID 22388104; 34706731

Protein: Pik3r2 (phosphoinositide-3-kinase regulatory subunit 2)
Protein type: Kinase, lipid; Motility/polarity/chemotaxis
UniProt: O08908
